Automatic matches of the figure's words to Homo sapiens gene names (unchecked): DSG2, DSG4, DSG1, DSG3, CTNNB1

Caption: Histopathological Features and Pathogenesis of arrhythmogenic right ventricular cardiomyopathy (ARVC). With the azan trichrome stain, myocytes appear red, fibrous tissue appears blue, and fatty tissue appears white. Panel A shows a full-thickness histologic section (azan trichrome stain) of the anterior right ventricular wall in a normal heart; Panel B illustrates an analogous section from the heart of a patient with ARVC who died suddenly: Fibro-fatty tissue has replaced the muscular one. Desmosomes are not only structures supplying cell-cell adhesion, but they are also part of the Wnt–β-catenin signaling pathway, which suppresses the expression of adipogenic and fibrogenic genes (Panel C and D). Therefore, on one hand the impairment of desmosomal lead to detachment of cardiomyocytes (double-headed arrow), on the other in a gene transcriptional switch from myogenesis to adipogenesis and fibrogenesis (Panel C and D) []. Modified from Ref [] with permission of the publisher.
Paper: Natural History of Arrhythmogenic Cardiomyopathy. Giulia Mattesi, et al. J Clin Med. 2020 Mar;9(3):878. PMC7141540, F1
Pathway figure: Histopathological Features and Pathogenesis of arrhythmogenic right ventricular cardiomyopathy (ARVC)
